Left side:
- a 2-acyl-sn-glycero-3-phospho-L-serine [2-acyl-sn-glycero-3-phosphoserine(1−)]: CHEBI:65214; formula C7H12NO9PR, charge -1; SMILES *C(=O)O[C@H](CO)COP(=O)([O-])OC[C@H]([NH3+])C(=O)[O-]
- H2O [water]: CHEBI:15377; formula H2O, charge 0; SMILES O
Right side:
- a 2-acyl-sn-glycerol 3-phosphate [2-acyl-sn-glycero-3-phosphate(2−)]: CHEBI:64982; formula C4H6O7PR, charge -2; SMILES *C(=O)O[C@H](CO)COP(=O)([O-])[O-]
- L-serine [L-serine zwitterion]: CHEBI:33384; formula C3H7NO3, charge 0; SMILES [NH3+][C@@H](CO)C(=O)[O-]
- H(+) [hydron]: CHEBI:15378; formula H, charge 1; SMILES [H+]
Reaction SMILES (left to right): *C(=O)O[C@H](CO)COP(=O)([O-])OC[C@H]([NH3+])C(=O)[O-].[H]O[H]>>*C(=O)O[C@H](CO)COP(=O)([O-])[O-].[NH3+][C@@H](CO)C(=O)[O-].[H+]
Status: approved, chemically balanced.

Enzymes curated in Swiss-Prot (4 proteins, 4 organisms):
- Homo sapiens (Human): ENPP2, Autotaxin (Q13822; physiological direction left-to-right; experimental; PMID:21393252)
- Bos taurus (Bovine): ENPP2, Autotaxin (A1A4K5; physiological direction left-to-right; by similarity)
- Mus musculus (Mouse): Enpp2, Autotaxin (Q9R1E6; physiological direction left-to-right; by similarity)
- Rattus norvegicus (Rat): Enpp2, Autotaxin (Q64610; physiological direction left-to-right; by similarity)

Literature: PMID:21393252

These participants make up RHEA:41716: a 2-acyl-sn-glycero-3-phospho-L-serine + H2O = a 2-acyl-sn-glycerol 3-phosphate + L-serine + H(+)
